# Potassium permanganate (JP18/USP)
KEGG drug D02053
Also called: Potassium permanganate (TN)

Properties
- Formula: MnO4. K
- Exact mass: 157.8814
- Mol weight: 158.03

Efficacy
- Disinfectant (topical)

Classification
- Anatomical Therapeutic Chemical (ATC) classification > D DERMATOLOGICALS > D08 ANTISEPTICS AND DISINFECTANTS > D08A ANTISEPTICS AND DISINFECTANTS > D08AX Other antiseptics and disinfectants > D08AX06 Potassium permanganate
- Anatomical Therapeutic Chemical (ATC) classification > V VARIOUS > V03 ALL OTHER THERAPEUTIC PRODUCTS > V03A ALL OTHER THERAPEUTIC PRODUCTS > V03AB Antidotes > V03AB18 Potassium permanganate
- Therapeutic category of drugs in Japan > 2  Agents affecting individual organs > 26  Epidermides > 261  Antimicrobial agents > 2614  Peroxides
- Drugs listed in the Japanese Pharmacopoeia > Chemicals

Comment
- Therapeutic category: 2614
- ATC code: D08AX06 V03AB18

Cross-references
- CAS: 7722-64-7
- PubChem: 7849115
- ChEBI: 231501
- NIKKAJI: J43.962B
